Text mining of the figure suggests these Homo sapiens genes: ATP8A2, FUT2, SLC25A29, TMEM54, CACUL1, CD2

Caption: Schematic illustration of the points of action of ATP in the CdSe QDs biosynthesis process in Saccharomyces cerevisiae.Abbreviations: GSH, glutathione (l-γ-glutamylcysteinylglycine); QDs, quantum dots.
Paper: ATP synthesis in the energy metabolism pathway: a new perspective for manipulating CdSe quantum dots biosynthesized in Saccharomyces cerevisiae. Rong Zhang, et al. Int J Nanomedicine. 2017;12:3865-3879. PMC5446969, F8
Pathway figure: Schematic illustration of the points of action of ATP in the CdSe QDs biosynthesis process in Saccharomyces cerevisiae.Abbreviations: GSH, glutathione (l-Gamma-glutamylcysteinylglycine); QDs, quantum dots
